MNXR129897: acid phosphatase

Reaction: 3 H(+) (MNXM1) + salicylate (MNXM730078) + phosphate (MNXM9) = 2-phosphonooxybenzoic acid (MNXM53838) + H2O (WATER)
Mass and charge balanced.
Compounds:
- H(+) (MNXM1; mnx:PROTON), H, charge 1, SMILES [H+]
- salicylate (MNXM730078; chebi:30762), C7H5O3, charge -1, SMILES O=C([O-])C1=C(O)C=CC=C1
- phosphate (MNXM9; chebi:43474), HO4P, charge -2, SMILES [H]OP(=O)([O-])[O-]
- 2-phosphonooxybenzoic acid (MNXM53838; chebi:94564), C7H7O6P, charge 0, SMILES O=C(O)C1=CC=CC=C1OP(=O)(O)O
- H2O (WATER; mnx:WATER), H2O, charge 0, SMILES [H]O[H]
EC numbers: 3.1.3.2 (acid phosphatase)

The same reaction in each source database:
- SABIO-RK 10631: H2O + o-Carboxyphenyl phosphate = Phosphate + Salicylate
